# erythronolide mycarosyltransferase
EC 2.4.1.328
Class: Transferases > Glycosyltransferases > Hexosyltransferases
Systematic name: dTDP-beta-L-mycarose:erythronolide B L-mycarosyltransferase
Also called: EryBV

Reaction:
- dTDP-beta-L-mycarose + erythronolide B = dTDP + 3-alpha-L-mycarosylerythronolide B

Reactions in KEGG:
- Erythronolide B + dTDP-L-mycarose <=> 3-O-alpha-Mycarosylerythronolide B + dTDP (R05530)

Substrates:
- dTDP-beta-L-mycarose; erythronolide B

Products:
- dTDP; 3-alpha-L-mycarosylerythronolide B

Pathways:
- Biosynthesis of 12-, 14- and 16-membered macrolides (map00522)
- Metabolic pathways (map01100)
- Biosynthesis of secondary metabolites (map01110)

Comment:
- Isolated from the bacterium Saccharopolyspora erythraea. The enzyme is involved in the biosynthesis of the antibiotic erythromycin.

Orthologs:
- erythronolide mycarosyltransferase (eryBV, K14367)

History:
- EC 2.4.1.328 created 2014

References:
- Zhang C et al. The in vitro characterization of the erythronolide mycarosyltransferase EryBV and its utility in macrolide diversification. Chembiochem 8:385-90 (2007) PMID:17262863
